Effect of phenolic compounds on neurodegenerative processes
Phenolic Compounds of Therapeutic Interest in Neuroprotection. José Manuel Nájera-Maldonado, et al. J Xenobiot. 2024 Mar;14(1). PMC10885129, F5

Effect of phenolic compounds on neurodegenerative processes. (a) The mechanism of entry of phenols has not been fully clarified, but it has been proposed that they could enter by passive diffusion (green dotted arrows), or by using some transporter (purple dotted arrows), which is still undefined. At the cellular level, phenolic compounds can prevent protein aggregate formation and neuron loss, as well as alleviate oxidative stress and neuroinflammatory processes. (b) Phenols favor the activation of signaling pathways involved in cell survival and the synthesis of neurotrophic factors and inhibit proteins involved in the pro-inflammatory signaling pathway (NF-kB), as well as the inhibition of ROS, an oxidizing agent of proteins, nucleic acids, and lipids, which favors the survival of neuronal populations. 1. Ferulic acid, 2. Fisetin, 3. Curcumin, 4. Resveratrol, 5. Astilbin, 6. Luteolin, 7. Genistein. CREB: cyclic adenosine monophosphate response element-binding protein; CBP: CREB: binding protein; DAG: diacylglycerol; ERK: extracellular signal-regulated kinase; IP3: inositol trisphosphate; MAPK: mitogen-activated protein kinase; MEK: mitogen-activated protein kinase kinase; PI3K: phosphatidylinositol-3-kinase; PKC: protein kinase C; PLC: phospholipase C; Trk: tropomyosin receptor kinase; TNF-α: tumor necrosis factor α; TRAF: tumor necrosis factor receptor-associated factor; IKK-γ: inhibitor of nuclear factor kappa-B kinase subunit gamma; IKK-α: inhibitor of nuclear factor kappa B kinase subunit alpha; IKK-β: inhibitor of nuclear factor kappa-B kinase subunit beta; NF-kB: nuclear factor enhancer of kappa light chains of activated B cells. The image was created in BioRender (www.biorender.com, accessed on 25 January 2024)

Candidate Homo sapiens genes, from OCR of the figure and alias matching: KRAS, HRAS, NRAS, HSPG2, PLCE1, PLCZ1, PLCB1, PLCB2, PLCB3, PLCB4, PLCD1, PLCD3, PLCD4, PLCG1, PLCG2, ZHX2, ARAF, BRAF, RAF1, MAP2K2, MAP2K1, MAP2K7, EPHB2, MAPK1, MAPK3, CREBBP, EIF4E, OPN1LW, PAG1, PCBP4, CREB1, CREB3, CREB5, CREB3L1, CREB3L2, CREB3L3, CREB3L4, CREM, ATF1, ATF2, IKBKG, CHUK, IKBKB, PRRT2, PRKCA, PRKCB, PRKCD, PRKCE, PRKCG, PRKCH, PRKCI, PRKCQ, PRKCZ, PRKD3, NFKBIA, RELA, SYT1, GORASP1, WNK1, ERG, FOS, IL2RA, PSMD12, FSCN1, TNFRSF1A, PIK3R3, PMPCA, H3P44
